XRCC6 (Homo sapiens): relations recorded in PhosphoSitePlus

XRCC6 has its phosphorylation controlled by ATM [PMID 15302935, 18452278, 21659604, 21712546, 21983960, 22424773 and 9 more]; CDK2 [PMID 18847512, 19413330, 19664994, 19664995, 19690332, 20068231 and 21 more]; CHEK1 [PMID 18669648, 20860994, 21413766, 21659604, 21851590, 21983960 and 12 more]; MAP2K1 [PMID 34635772]; PRKCA [PMID 34635772]; PRKDC [PMID 9362500, 10026262, 15302935, 15941674, 18452278, 20068231 and 17 more]; SRC [PMID 16946300, 27998981].